Organism: Bdellovibrio bacteriovorus (strain ATCC 15356 / DSM 50701 / NCIMB 9529 / HD100)

Member: Acyl carrier protein, gene acpP (Bd2011), UniProt Q6MLJ8
  Location: Cytoplasm
  Function: Carrier of the growing fatty acid chain in fatty acid biosynthesis.
  Evidence for the pathway: by sequence model

Pathway: fatty acid biosynthesis (lipid metabolism) in Bdellovibrio bacteriovorus (strain ATCC 15356 / DSM 50701 / NCIMB 9529 / HD100).
